fabG, 3-oxoacyl-[acyl-carrier-protein] reductase (Escherichia coli K-12)
============================================================

Lipid-related gene in the LIPID MAPS Proteome Database (LMP007573). Gene ID 945645. UniProt P0AEK2.

Synonyms: ECK1079; JW1079
Summary: FabG converts ethyl 4-chloroacetoacetate (ECAA) to ethyl ( S)-4-chloro-3-hydroxybutanoate (ECHB) in vitro. [More information is available at EcoGene: EG11318]. Cotranscribed with acpP. [More information is available at EcoCyc: EG11318].
Biophysicochemical Properties: pH dependence: Optimum pH is between 6.0 and 7.0. {ECO:0000269 PubMed:4381013};
Catalytic Activity: (3R)-3-hydroxyacyl-[acyl-carrier-protein] + NADP(+) = 3-oxoacyl-[acyl-carrier-protein] + NADPH. {ECO:0000269 PubMed:8631920}.
Enzyme Regulation: Inhibited by cinnamic acid derivatives. {ECO:0000269 PubMed:18977209}.
Function: Catalyzes the NADPH-dependent reduction of beta- ketoacyl-ACP substrates to beta-hydroxyacyl-ACP products, the first reductive step in the elongation cycle of fatty acid biosynthesis. {ECO:0000269 PubMed:14996818, ECO:0000269 PubMed:8631920}.
Pathway: Lipid metabolism; fatty acid biosynthesis.
Similarity: Belongs to the short-chain dehydrogenases/reductases (SDR) family. {ECO:0000305}.
Subunit: Homotetramer. {ECO:0000269 PubMed:11669613, ECO:0000269 PubMed:15016358}.
KEGG pathways: Biosynthesis of unsaturated fatty acids; Biotin metabolism; Fatty acid biosynthesis; Fatty acid biosynthesis, elongation; Fatty acid metabolism; Metabolic pathways; Pimeloyl-ACP biosynthesis, BioC-BioH pathway, malonyl-ACP => pimeloyl-ACP
BioCyc pathways: 8-amino-7-oxononanoate biosynthesis I; biotin biosynthesis I; cis-dodecenoyl biosynthesis; fatty acid elongation -- saturated; palmitate biosynthesis II (bacteria and plants); palmitoleate biosynthesis I; superpathway of fatty acid biosynthesis I (E. coli); superpathway of fatty acids biosynthesis (E. coli); superpathway of unsaturated fatty acids biosynthesis (E. coli)
GO function: 3-oxoacyl-[acyl-carrier-protein] reductase (NADPH) activity (IMP); identical protein binding (IDA); metal ion binding (IEA); NAD binding (IEA); NADP binding (IDA)
GO process: biotin biosynthetic process (IMP); fatty acid biosynthetic process (IMP); fatty acid elongation (IMP); lipid biosynthetic process (IMP)
Domains: 3-oxoacyl-(acyl-carrier-protein) reductase; Glucose/ribitol dehydrogenase; NAD(P)-binding domain; Short-chain dehydrogenase/reductase SDR; Short-chain dehydrogenase/reductase, conserved site